Organism: Homo sapiens

Regulation collected from pathway and interaction resources:
HSP90AA1 (Heat shock protein HSP 90-alpha) activates [this gene product] [BioGRID, HINT, HPRD, IntAct, SIGNOR; PMID 15383005, 16531226, 19740745, 21235734, 21360678, 26496610, 27880917, 28330616, 35271311, 9195923, 10400612, 15577939]
ARNT+HIF1A complex acts on [this gene product] [SPIKE; PMID 15328343]
CSNK1D (Casein kinase I isoform delta) activates [this gene product] [PhosphoSite, SIGNOR; PMID 29141220]
GNA12 (Guanine nucleotide-binding protein subunit alpha-12) activates [this gene product] [HPRD, SIGNOR; PMID 12176367]
GNA13 (Guanine nucleotide-binding protein subunit alpha-13) activates [this gene product] [HPRD, SIGNOR; PMID 12176367]
MAP3K5 (Mitogen-activated protein kinase kinase kinase 5) acts on [this gene product] [HPRD, PhosphoPoint; PMID 11689443]
PPP2R3C (Serine/threonine-protein phosphatase 2A regulatory subunit B'' subunit gamma) activates [this gene product] [SIGNOR; PMID 24333728]
Signalling regulators without a cited paper, each activates [this gene product]: CAMKK1, CLK2, EPHA3, PTK2B [Wang]
ARNT (Aryl hydrocarbon receptor nuclear translocator) regulates transcription of [this gene product] [PAZAR; PMID 15328343]
HIF1A (Hypoxia-inducible factor 1-alpha) induces transcription of [this gene product] [DoRothEA-A, HTRIdb, PAZAR, TFe, DoRothEA confidence A; PMID 19828020]
Phosphorylation at Thr362 by CSNK1D [PhosphoSite, SIGNOR; PMID 29141220]
Binding partners, no direction known: CHORDC1 [HPRD, Lit-BM-17; PMID 16083881, 23414517, 25036637]; CRY2 [HINT, HPRD, Lit-BM-17; PMID 16790549, 9383998]; CSE1L [HPRD, SPIKE; PMID 16169070]; ESR1 [IntAct, Lit-BM-17, SPIKE; PMID 14764652]; ESR2 [Lit-BM-17, SPIKE; PMID 14764652]; HSP90AB1 [DIP, HINT, IntAct, Lit-BM-17; PMID 16531226, 21360678, 26496610, 27880917, 28330616, 35271311, 36446791, 37069154, 25036637]; PPP2R1B [SPIKE; PMID 11504734]; [this gene product] [HINT, HPRD; PMID 15155720, 19601647, 21360678, 27002182]; STIP1 [HINT, IntAct; PMID 21360678, 28330616]

Intercellular roles and location: intracellular, ion channel, plasma membrane, transporter

Target: PPP5C
Identifier: P53041
Protein name: Serine/threonine-protein phosphatase 5